EC 3.4.21.19: glutamyl endopeptidase (BRENDA) (part 1 of 3)
Reaction: Preferential cleavage: Glu-/-, Asp-/-
Class: Hydrolases > Acting on peptide bonds (peptidases) > Serine endopeptidases
Synonyms: Alcalase, proteinase, staphylococcal serine, staphylococcal serine proteinase, V8 proteinase, protease V8, endoproteinase Glu-C, proteinase, glutamate-specific, BLase, glutamate specific endopeptidase, glutamate-specific proteinase, glutamic acid-specific proteinase, glutamic-acid-specific endopeptidase, SGPE, GSE, Glu-specific endopeptidase, BL-GSE, BIEP, Glu-endopeptidase, glutamyl specific endopeptidase, V8 protease, glutamyl endopeptidase 2, glutamic acid-specific endopeptidase, SG-GSE, BS-GSE, V8-GSE, GluV8, GluSE, gseBi gene product, glutamyl endopeptidase, GluSW, glutamyl endopeptidase I, BIGEP, V8-protease, Glu C, Glu-C, GluScoh, GluSsap, GluScpr, glutamate-specific serine endopeptidase, VSPase, Sspa, endoproteinase V8

Björklind, A.; Jörnvall, H. Substrate specificity of three different extracellular proteolytic enzymes from Staphylococcus aureus (1974), Biochim. Biophys. Acta, 370, 524-529.
Organisms: Staphylococcus aureus
Substrates and products: carboxymethylated yeast alcohol dehydrogenase + H2O -> ? (product: 5 different peptides containing the residues 5-13. 14-19, 68-77, 102-104, 105-108)
Localisation: extracellular

Houmard, J.; Drapeau, G.R. Staphylococcal protease: a proteolytic enzyme specific for glutamoyl bonds (1972), Proc. Natl. Acad. Sci. USA, 69, 3506-3509.
Organisms: Staphylococcus aureus, Staphylococcus aureus V8
Substrates and products: insulin + H2O -> ? (A-chain and B-chain) [Staphylococcus aureus, Staphylococcus aureus V8]; Lysozyme + H2O -> ? [Staphylococcus aureus, Staphylococcus aureus V8]; cleaves specifically the peptide bonds on the carboxyl-terminal side of either Asp or Glu residues in phosphate buffer - pH 7.8, hydrolyzes only glutamoyl bonds - in either ammonium bicarbonate at pH 7.8 or ammonium acetate at pH 4.0. - of all aspartoyl bonds tested, only the Asp-Gly linkage is cleaved at a detectable rate. The enzyme hydrolyzes all of the 16 different glutamoyl bonds studied, although those involving hydrophobic amino acid residues with bulky side chains are cleaved at a lower rate [Staphylococcus aureus, Staphylococcus aureus V8]; Ribonuclease + H2O -> ? [Staphylococcus aureus, Staphylococcus aureus V8]
Localisation: extracellular [Staphylococcus aureus]

Drapeau, G.R.; Boily, Y.; Houmard, J. Purification and properties of an extracellular protease of Staphylococcus aureus (1972), J. Biol. Chem., 247, 6720-6726.
Organisms: Staphylococcus aureus, Staphylococcus aureus V8
Substrates and products: casein + H2O -> ? [Staphylococcus aureus, Staphylococcus aureus V8]; Hemoglobin + H2O -> ? [Staphylococcus aureus, Staphylococcus aureus V8]; specifically cleaves peptide bonds on the COOH-terminal side of either aspartic acid or glutamic acid. Casein in which all carboxyl groups have been blocked with glycine ethyl ester in amide linkage is not hydrolyzed [Staphylococcus aureus, Staphylococcus aureus V8]
Localisation: extracellular [Staphylococcus aureus]
Subunits: monomer (1 * 11400, SDS-PAGE) [Staphylococcus aureus]
Molecular weight: 11400 Da (1 * 11400, SDS-PAGE) [Staphylococcus aureus]; 12000 Da (equilibrium sedimentation) [Staphylococcus aureus]
pH optimum: 4 (and a second optimum at pH 7.9, hydrolysis of hemoglobin) [Staphylococcus aureus]; 7.9 (and a second optimum at pH 4.0, hydrolysis of hemoglobin) [Staphylococcus aureus]

Leshchinskaya, L.B.; Shakirov, E.V.; Itskovitch, E.L.; Balaban, N.P.; Mardanova, A.M.; Sharipova, M.R.; Viryasov, M.B.; Rudenskaya, G.N.; Stepanov, V.M. Glutamyl endopeptidase of Bacillus intermedius, strain 3-19 (1997), FEBS Lett., 404, 241-244.
Organisms: Bacillus intermedius, Bacillus intermedius Mrz 19
Protein: strain 3-19 [Bacillus intermedius, Bacillus intermedius Mrz 19]
Substrates and products: Arg-Lys-Asp-Val-Tyr + H2O -> Arg-Lys-Asp + Val-Tyr (only 5.6% hydrolysis of the Asp-Val bond) [Bacillus intermedius]; Arg-Lys-Glu-Val-Tyr + H2O -> Arg-Lys-Glu + Val-Tyr (completely splits Glu-Val bond, after 30 min) [Bacillus intermedius, Bacillus intermedius Mrz 19]; benzyloxycarbonyl-Glu-p-nitroanilide + H2O -> benzyloxycarbonyl-Glu + p-nitroaniline [Bacillus intermedius, Bacillus intermedius Mrz 19]; casein + H2O -> ? [Bacillus intermedius, Bacillus intermedius Mrz 19]; Glucagon + H2O -> ? [Bacillus intermedius, Bacillus intermedius Mrz 19]; insulin + H2O -> ? (A-chain and B-chain) [Bacillus intermedius, Bacillus intermedius Mrz 19]
Metals and ions: Ca2+ (5 mM, doubles activity) [Bacillus intermedius]
Inhibitors (-): diisopropyl fluorophosphate [Bacillus intermedius]
KM: 6 mM for benzyloxycarbonyl-Glu-p-nitroanilide [Bacillus intermedius]
Subunits: x * 29000, SDS-PAGE [Bacillus intermedius]
Molecular weight: 29000 Da (x * 29000, SDS-PAGE) [Bacillus intermedius]
pH optimum: 7.5 (and a second optimum at pH 9.0, hydrolysis of casein) [Bacillus intermedius]; 8 (hydrolysis of benzyloxycarbonyl-Glu-p-nitroanilide) [Bacillus intermedius]; 9 (and a second optimum at pH 7.5, hydrolysis of casein) [Bacillus intermedius]
Temperature optimum: 55 °C [Bacillus intermedius]; 65 °C (in presence of Ca2+) [Bacillus intermedius]
pH stability: 6.5-11 (22°C, 3 h, stable) [Bacillus intermedius]; 8 (50°C, 24 h, in presence of 5 mM Ca2+, stable) [Bacillus intermedius]
Thermal stability: 22 °C (pH 6.5-11.0, 3 h, stable) [Bacillus intermedius]; 50 °C (pH 8.0, 24 h, in presence of 5 mM Ca2+, stable) [Bacillus intermedius]
Stability: Ca2+ stabilizes [Bacillus intermedius]

Stennicke, H.R.; Birktoft, J.J.; Breddam, K. Characterization of the S1 binding site of the glutamic acid-specific protease from Streptomyces griseus (1996), Protein Sci., 5, 2266-2275.
Organisms: Streptomyces griseus
Substrates and products: distinct preference for Glu, characterization of the S1 binding site; p-aminobenzoyl-Ala-Phe-Ala-Phe-Glu-Val-Phe-Tyr(NO2)-Asp + H2O -> p-aminobenzoyl-Ala-Phe-Ala-Phe-Glu + Val-Phe-Tyr(NO2)-Asp; succinyl-Ala-Ala-Pro-Glu-p-nitroanilide + H2O -> succinyl-Ala-Ala-Pro-Glu + p-nitroaniline
KM: 0.026 mM for succinyl-Ala-Ala-Pro-Glu-p-nitroanilide (mutant H228A); 0.045 mM for succinyl-Ala-Ala-Pro-Glu-p-nitroanilide (wild-type enzyme); 0.27 mM for succinyl-Ala-Ala-Pro-Glu-p-nitroanilide (mutant H199V); 0.33 mM for succinyl-Ala-Ala-Pro-Glu-p-nitroanilide (mutant S216A); 0.34 mM for succinyl-Ala-Ala-Pro-Glu-p-nitroanilide (mutant H216G)
kcat: 16.7 s-1 for succinyl-Ala-Ala-Pro-Glu-p-nitroanilide (mutant H199V); 18.3 s-1 for succinyl-Ala-Ala-Pro-Glu-p-nitroanilide (mutant S216A); 21.7 s-1 for succinyl-Ala-Ala-Pro-Glu-p-nitroanilide (mutant H228A); 38.3 s-1 for succinyl-Ala-Ala-Pro-Glu-p-nitroanilide (wild-type enzyme); 63.3 s-1 for succinyl-Ala-Ala-Pro-Glu-p-nitroanilide (mutant H216G)
Variants: H199V (change in the substrate preference, with a 16fold increase in the ratio of turnover number to Km-value with substrates with Phe in P1, and a 20fold increase with substrates with Glu in P1. Substitution of His199 by anything except Val completely abolishes the production of mature enzyme); H228A (change in substrate specificity, i.e., a slight increase in the ratio of turnover-number to Km-value for the substrate with Asp and a more than 300-fold increase in this ratio when P1 substituent is Ala); S216A (about 7.5fold increase in Km-value for hydrolysis of succinyl-Ala-Ala-Pro-Glu-p-nitroanilide compared to the wild-type enzyme); S216G (about 7.5fold increase in Km-value for hydrolysis of succinyl-Ala-Ala-Pro-Glu-p-nitroanilide compared to the wild-type enzyme)
Subunits: x * 18263, amino acid sequence
Molecular weight: 18263 Da (x * 18263, amino acid sequence)

Sellinger, O.Z.; Wolfson, M.F. Carboxylmethylation affects the proteolysis of myelin basic protein by Staphylococcus aureus V8 proteinase (1991), Biochim. Biophys. Acta, 1080, 110-118.
Organisms: Staphylococcus aureus, Staphylococcus aureus V8
Substrates and products: bovine myelin basic protein + H2O -> ? (cleavage of native myelin basic protein at Gly127-Gly128 and of carboxymethylated myelin basic protein at Phe124-Gly125) [Staphylococcus aureus, Staphylococcus aureus V8]

Leshchinskaya, I.B.; Shakirov, E.V.; Itskovitch, E.L.; Balaban, N.P.; Mardanova, A.M.; Sharipova, M.R.; Blagova, E.V.; Levdikov, V.M.; Kuranova, I.P.; Rudenskaya, G.N.; Stepanov, V.M. Glutamyl endopeptidase of Bacillus intermedius strain 3-19. Purification, properties, and crystallization (1997), Biochemistry, 62, 903-908.
Organisms: Bacillus intermedius, Bacillus intermedius Mrz 19
Protein: strain 3-19 [Bacillus intermedius, Bacillus intermedius Mrz 19]
Substrates and products: Arg-Lys-Asp-Val-Tyr + H2O -> Arg-Lys-Asp + Val-Tyr [Bacillus intermedius]; Arg-Lys-Glu-Val-Tyr + H2O -> Arg-Lys-Glu + Val-Tyr (completely splits Glu-Val bond, after 30 min) [Bacillus intermedius]; benzyloxycarbonyl-Glu-p-nitroanilide + H2O -> benzyloxycarbonyl-Glu + p-nitroaniline [Bacillus intermedius, Bacillus intermedius Mrz 19]; casein + H2O -> ? [Bacillus intermedius, Bacillus intermedius Mrz 19]; Glucagon + H2O -> ? [Bacillus intermedius, Bacillus intermedius Mrz 19]; insulin + H2O -> ? (A-chain and B-chain) [Bacillus intermedius, Bacillus intermedius Mrz 19]; splitting of peptide bonds of Glu and rarely of Asp in peptides and proteins [Bacillus intermedius, Bacillus intermedius Mrz 19]
Inhibitors (-): diisopropyl fluorophosphate [Bacillus intermedius]
KM: 6 mM for benzyloxycarbonyl-Glu-p-nitroanilide [Bacillus intermedius]
Subunits: x * 29000, SDS-PAGE [Bacillus intermedius]
Molecular weight: 29000 Da (x * 29000, SDS-PAGE) [Bacillus intermedius]
pH optimum: 7.5 (and a second optimum at pH 9.0, hydrolysis of casein) [Bacillus intermedius]; 8 (hydrolysis of benzyloxycarbonyl-Glu-p-nitroanilide) [Bacillus intermedius]; 9 (and a second optimum at pH 7.5, hydrolysis of casein) [Bacillus intermedius]
Temperature optimum: 55 °C [Bacillus intermedius]; 65 °C (in presence of Ca2+) [Bacillus intermedius]
pH stability: 6.5-11 (22°C, 3 h, stable) [Bacillus intermedius]
Stability: Ca2+ stabilizes [Bacillus intermedius]

Park, O.; Allen, J.C. Preparation of phosphopeptides derived from alpha s-casein and beta-casein using immobilized glutamic acid-specific endopeptidase and characterization of their calcium binding (1998), J. Dairy Sci., 81, 2858-2865.
Organisms: Bacillus licheniformis
Substrates and products: Abz-Ala-Phe-Ala-Phe-Glu-Val-Phe-(NO2)-Tyr-Asp + H2O -> Abz-Ala-Phe-Ala-Phe-Glu + Val-Phe-(NO2)-Tyr-Asp; casein + H2O -> ? (alphaS-casein and beta-casein)
Inhibitors (-): diisopropyl fluorophosphate
Application: synthesis (the enzyme could be useful for commercial preparation of casein phosphopeptides)

Kakudo, S.; Kikuchi, N.; Kitadokoro, K.; Fujiwaera, T.; Nakamura, E.; Okamoto, H.; Shin, M.; Tamaki, M.; Teraoka, H.; Tsuzuki, H.; Yoshida, N. Purification, characterization, cloning, and expression of a glutamic acid-specific protease from Bacillus licheniformis ATCC 14580 (1992), J. Biol. Chem., 267, 23782-23788.
Organisms: Bacillus licheniformis, Staphylococcus aureus
Protein: ATCC 14580 [Bacillus licheniformis]
Substrates and products: acetyl-Asp-p-nitroanilide + H2O -> acetyl-Glu + p-nitroaniline [Staphylococcus aureus, Bacillus licheniformis]; acetyl-Glu-p-nitroanilide + H2O -> acetyl-Glu + p-nitroaniline [Staphylococcus aureus, Bacillus licheniformis]; benzyloxycarbonyl-Ala-Ala-Glu-4-nitroanilide + H2O -> benzyloxycarbonyl-Ala-Ala-Glu + 4-nitroaniline [Staphylococcus aureus, Bacillus licheniformis]; benzyloxycarbonyl-Ala-Glu-p-nitroanilide + H2O -> benzyloxycarbonyl-Ala-Glu + p-nitroaniline [Staphylococcus aureus, Bacillus licheniformis]; benzyloxycarbonyl-Ala-Leu-Glu-p-nitroanilide + H2O -> benzyloxycarbonyl-Ala-Leu-Glu + p-nitroaniline [Staphylococcus aureus, Bacillus licheniformis]; benzyloxycarbonyl-Glu-p-nitroanilide + H2O -> benzyloxycarbonyl-Glu + p-nitroaniline [Staphylococcus aureus, Bacillus licheniformis]; benzyloxycarbonyl-Leu-Glu-p-nitroanilide + H2O -> benzyloxycarbonyl-Leu-Glu + p-nitroaniline [Staphylococcus aureus, Bacillus licheniformis]; benzyloxycarbonyl-Leu-Leu-Glu-p-nitroanilide + H2O -> benzyloxycarbonyl-Leu-Leu-Glu + p-nitroaniline [Staphylococcus aureus, Bacillus licheniformis]; benzyloxycarbonyl-Phe-Leu-Glu-p-nitroanilide + H2O -> benzyloxycarbonyl-Phe-Leu-Glu + p-nitroaniline [Staphylococcus aureus, Bacillus licheniformis]; human parathyroid hormone(13-34) + H2O -> peptides (product: peptide fragments Lys1-Glu6, Arg8-Glu10 and Lys1-Glu10 are produced after 6 min) [Staphylococcus aureus]; human parathyroid hormone(13-34) + H2O -> peptides (product: peptide fragments Lys1-Glu7, Arg8-Glu10 and Trp11-Phe22 are produced after 6 min) [Bacillus licheniformis]; t-butyloxycarbonyl-Ala-Ala-Asp-p-nitroanilide + H2O -> t-butyloxycarbonyl-Ala-Ala-Asp + p-nitroaniline [Staphylococcus aureus, Bacillus licheniformis]; t-butyloxycarbonyl-Ala-Ala-Glu-p-nitroanilide + H2O -> t-butyloxycarbonyl-Ala-Ala-Glu + p-nitroaniline [Staphylococcus aureus, Bacillus licheniformis]
KM: 0.5 mM for benzyloxycarbonyl-Leu-Leu-Glu-p-nitroanilide [Staphylococcus aureus]; 1.2 mM for benzyloxycarbonyl-Phe-Leu-Glu-p-nitroanilide [Staphylococcus aureus]; 1.5 mM for benzyloxycarbonyl-Ala-Leu-Glu-p-nitroanilide [Bacillus licheniformis]; 1.8 mM for benzyloxycarbonyl-Glu-p-nitroanilide [Bacillus licheniformis]; 2.8 mM for benzyloxycarbonyl-Leu-Leu-Glu-p-nitroanilide [Bacillus licheniformis]; 3.5 mM for benzyloxycarbonyl-Ala-Ala-Glu-4-nitroanilide [Bacillus licheniformis]; 3.9 mM for benzyloxycarbonyl-Ala-Leu-Glu-p-nitroanilide [Staphylococcus aureus]; 3.9 mM for benzyloxycarbonyl-Phe-Leu-Glu-p-nitroanilide [Bacillus licheniformis]; 4.2 mM for benzyloxycarbonyl-Ala-Glu-p-nitroanilide [Bacillus licheniformis]; 4.9 mM for t-butyloxycarbonyl-Ala-Ala-Glu-p-nitroanilide [Bacillus licheniformis]; 5.5 mM for benzyloxycarbonyl-Leu-Glu-p-nitroanilide [Bacillus licheniformis]; 7.6 mM for benzyloxycarbonyl-Ala-Ala-Glu-4-nitroanilide [Staphylococcus aureus]; 11.6 mM for t-butyloxycarbonyl-Ala-Ala-Asp-p-nitroanilide [Bacillus licheniformis]; 13.3 mM for benzyloxycarbonyl-Ala-Glu-p-nitroanilide [Staphylococcus aureus]; 16.5 mM for benzyloxycarbonyl-Leu-Glu-p-nitroanilide [Staphylococcus aureus]; 19.7 mM for t-butyloxycarbonyl-Ala-Ala-Glu-p-nitroanilide [Staphylococcus aureus]; 24.5 mM for t-butyloxycarbonyl-Ala-Ala-Asp-p-nitroanilide [Staphylococcus aureus]; 28.4 mM for benzyloxycarbonyl-Glu-p-nitroanilide [Staphylococcus aureus]
kcat: 0.16 s-1 for t-butyloxycarbonyl-Ala-Ala-Asp-p-nitroanilide [Bacillus licheniformis]; 0.28 s-1 for benzyloxycarbonyl-Glu-p-nitroanilide [Bacillus licheniformis]; 0.29 s-1 for benzyloxycarbonyl-Glu-p-nitroanilide [Staphylococcus aureus]; 0.54 s-1 for t-butyloxycarbonyl-Ala-Ala-Asp-p-nitroanilide [Staphylococcus aureus]; 5.6 s-1 for benzyloxycarbonyl-Ala-Glu-p-nitroanilide [Staphylococcus aureus]; 5.9 s-1 for benzyloxycarbonyl-Ala-Glu-p-nitroanilide [Bacillus licheniformis]; 11.9 s-1 for t-butyloxycarbonyl-Ala-Ala-Glu-p-nitroanilide [Bacillus licheniformis]; 20.8 s-1 for benzyloxycarbonyl-Ala-Ala-Glu-4-nitroanilide [Staphylococcus aureus]; 22.6 s-1 for benzyloxycarbonyl-Leu-Glu-p-nitroanilide [Bacillus licheniformis]; 24 s-1 for t-butyloxycarbonyl-Ala-Ala-Glu-p-nitroanilide [Staphylococcus aureus]; 30.2 s-1 for benzyloxycarbonyl-Leu-Leu-Glu-p-nitroanilide [Staphylococcus aureus]; 31.4 s-1 for benzyloxycarbonyl-Leu-Glu-p-nitroanilide [Staphylococcus aureus]; 33.2 s-1 for benzyloxycarbonyl-Phe-Leu-Glu-p-nitroanilide [Staphylococcus aureus]; 40.9 s-1 for benzyloxycarbonyl-Phe-Leu-Glu-p-nitroanilide [Bacillus licheniformis]; 40.9 s-1 for benzyloxycarbonyl-Ala-Ala-Glu-4-nitroanilide [Bacillus licheniformis]; 50.8 s-1 for benzyloxycarbonyl-Leu-Leu-Glu-p-nitroanilide [Bacillus licheniformis]; 60.9 s-1 for benzyloxycarbonyl-Ala-Leu-Glu-p-nitroanilide [Bacillus licheniformis]; 131 s-1 for benzyloxycarbonyl-Ala-Leu-Glu-p-nitroanilide [Bacillus licheniformis]
Subunits: x * 25000, SDS-PAGE [Bacillus licheniformis]
Molecular weight: 25000 Da (x * 25000, SDS-PAGE) [Bacillus licheniformis]

Prasad, L.; Leduc, Y.; Hayakawa, K.; Delbaere, L.T. The structure of a universally employed enzyme: V8 protease from Staphylococcus aureus (2004), Acta Crystallogr. Sect. D, 60, 256-259.
Organisms: Staphylococcus aureus
Protein: enzyme belongs to the pancreatic serine proteases, but possesses no disulfide bridges
Reaction and mechanism: Preferential cleavage: Glu-/-, Asp-/- (absolutely specific for cleavage sites Glu-/-Xaa and Asp-/-Xaa, cleavage exclusively at the carboxylic side, active site Ser169)
Substrates and products: the positively charged N-terminus is involved in determination of substrate specificity
Localisation: extracellular
Crystal structure: 7 mg/ml purified enzyme in 50 mM HEPES, pH 8.6, 50 mM KCl, 15% PEG 500 monomethylester, hanging drop method over a reservoir solution containing 0.1 M KCl, 0.1 M HEPES, and 20% PEG 5000 monomethyl ester, 293 K, X-ray diffraction structure determination and analysis at 1.9 A resolution
Names used: V8 protease

Meijers, R.; Blagova, E.V.; Levdikov, V.M.; Rudenskaya, G.N.; Chestukhina, G.G.; Akimkina, T.V.; Kostrov, S.V.; Lamzin, V.S.; Kuranova, I.P. The crystal structure of glutamyl endopeptidase from Bacillus intermedius reveals a structural link between zymogen activation and charge compensation (2004), Biochemistry, 43, 2784-2791.
Organisms: Bacillus intermedius
Protein: chymotrypsin-like serine protease
Reaction and mechanism: Preferential cleavage: Glu-/-, Asp-/- (specific for cleavage on the carboxylic site of glutamic acid, catalytic site are His47 and Ser171, the N-terminus is involved in formation of the substrate binding pocket, a direct structural relation between zymogen activation and substrate charge compensation exists)
Localisation: extracellular
Crystal structure: purified enzyme in 0.01 M Tris-HCl, pH 7.0, 2 mM CaCl2, 1.2 M potassium phosphate, with or without 3% 2-methyl-2,4-pentanediol, presence of the latter leads to a second crystal form, X-ray diffraction structure determination and analysis at 1.5-1.75 A resolution
Names used: BIEP; Glu-endopeptidase; glutamyl specific endopeptidase

Balaban, N.P.; Mardanova, A.M.; Sharipova, M.R.; Gabdrakhmanova, L.A.; Sokolova, E.A.; Garusov, A.V.; Milgotina, E.I.; Rudenskaya, G.N.; Leshchinskaya, I.B. Isolation and characterization of glutamyl endopeptidase 2 from Bacillus intermedius 3-19 (2003), Biochemistry (Moscow), 68, 1217-1224.
Organisms: Bacillus intermedius, Bacillus intermedius Mrz 19
Protein: strain 3-19, glutamyl endopaptidase 2 [Bacillus intermedius, Bacillus intermedius Mrz 19]
Substrates and products: benzyloxycarbonyl-Ala-Ala-Leu-Asp-4-nitroanilide + H2O -> benzyloxycarbonyl-Ala-Ala-Leu-Asp + 4-nitroaniline [Bacillus intermedius]; benzyloxycarbonyl-Ala-Ala-Leu-Glu-4-nitroanilide + H2O -> benzyloxycarbonyl-Ala-Ala-Leu-Glu + 4-nitroaniline [Bacillus intermedius]; benzyloxycarbonyl-Ala-Ala-Met-Asp-4-nitroanilide + H2O -> benzyloxycarbonyl-Ala-Ala-Met-Asp + 4-nitroaniline [Bacillus intermedius]; benzyloxycarbonyl-Ala-Ala-Met-Glu-4-nitroanilide + H2O -> benzyloxycarbonyl-Ala-Ala-Met-Glu + 4-nitroaniline [Bacillus intermedius]; benzyloxycarbonyl-Ala-Ala-Phe-Asp-4-nitroanilide + H2O -> benzyloxycarbonyl-Ala-Ala-Phe-Asp + 4-nitroaniline [Bacillus intermedius]; benzyloxycarbonyl-Ala-Ala-Phe-Glu-4-nitroanilide + H2O -> benzyloxycarbonyl-Ala-Ala-Phe-Glu + 4-nitroaniline (preferred peptide substrate) [Bacillus intermedius]; benzyloxycarbonyl-Ala-Ala-Trp-Asp-4-nitroanilide + H2O -> benzyloxycarbonyl-Ala-Ala-Trp-Asp + 4-nitroaniline [Bacillus intermedius]; benzyloxycarbonyl-Ala-Ala-Trp-Glu-4-nitroanilide + H2O -> benzyloxycarbonyl-Ala-Ala-Trp-Glu + 4-nitroaniline [Bacillus intermedius]; benzyloxycarbonyl-Glu-4-nitroanilide + H2O -> benzyloxycarbonyl-Glu + 4-nitroaniline [Bacillus intermedius]; benzyloxycarbonyl-Gly-Ala-Ala-Asp-4-nitroanilide + H2O -> benzyloxycarbonyl-Gly-Ala-Ala-Asp + 4-nitroaniline [Bacillus intermedius]; benzyloxycarbonyl-Gly-Ala-Ala-Glu-4-nitroanilide + H2O -> benzyloxycarbonyl-Gly-Ala-Ala-Glu + 4-nitroaniline [Bacillus intermedius]; casein + H2O -> ? [Bacillus intermedius]; insulin A-chain + H2O -> peptide fragments (hydrolysis of Glu4-Gln5, Glu17-Asp18, and Cys11-Ser12) [Bacillus intermedius]; insulin B-chain + H2O -> peptide fragments (hydrolysis of Glu13-Ala14, Glu21-Arg22, Cys7-Gly8, and Cys19-Gly20) [Bacillus intermedius]; substrate specificity, preferrence for Glu-cleavage site before Asp-cleavage site [Bacillus intermedius]
Metals and ions: Ca2+ (stabilizes) [Bacillus intermedius]
Inhibitors (-): 4-chloromercuribenzoate (slight inhibition) [Bacillus intermedius]; diisopropylfluorophosphate (complete, irreversible inhibition) [Bacillus intermedius]; no inhibition by EDTA, benzamidine, duck ovomucoid, inhibitor from marine anemone, soybean trypsin inhibitor [Bacillus intermedius]; PMSF (slight inhibition) [Bacillus intermedius]
KM: 0.5 mM for benzyloxycarbonyl-Glu-4-nitroanilide (pH 8.5) [Bacillus intermedius]
kcat: 81 s-1 for benzyloxycarbonyl-Glu-4-nitroanilide (pH 8.5) [Bacillus intermedius]
Specific activity: 1.02 µmol/min/mg (purified enzyme) [Bacillus intermedius]
Localisation: extracellular (secretion to the culture medium during the late stages of growth) [Bacillus intermedius]
Subunits: x * 26500, SDS-PAGE [Bacillus intermedius]
Molecular weight: 26500 Da (x * 26500, SDS-PAGE) [Bacillus intermedius]
pH optimum: 7.2 (enzyme possesses 2 optima at pH 7.2 and pH 9.5 for reaction with casein) [Bacillus intermedius]; 8.5 (reaction with benzyloxycarbonyl-Glu-4-nitroanilide) [Bacillus intermedius]; 9.5 (enzyme possesses 2 optima at pH 7.2 and pH 9.5 for reaction with casein) [Bacillus intermedius]
Temperature optimum: 50 °C (in absence of Ca2+) [Bacillus intermedius]; 55 °C (in presence of Ca2+) [Bacillus intermedius]
Thermal stability: 22-37 °C (stable, in absence of Ca2+) [Bacillus intermedius]; 37-55 °C (stable, in presence of Ca2+) [Bacillus intermedius]; 50 °C (in absence of Ca2+, loss of 55% activity) [Bacillus intermedius]; 55 °C (in absence of Ca2+, loss of 90% activity) [Bacillus intermedius]
Purification: 1275fold, to homogeneity [Bacillus intermedius]
Names used: glutamyl endopeptidase 2 [Bacillus intermedius]

Wehofsky, N.; Wissmann, J.D.; Alisch, M.; Bordusa, F. Engineering of substrate mimetics as novel-type substrates for glutamic acid-specific endopeptidases: design, synthesis, and application (2000), Biochim. Biophys. Acta, 1479, 114-122.
Organisms: Bacillus licheniformis, Staphylococcus aureus
Substrates and products: acetyl-Glu-4-nitrophenyl + H2O -> acetyl-Glu + 4-nitrophenol [Staphylococcus aureus]; acetyl-Glu-4-nitrophenyl ester + H2O -> acetyl-Glu + 4-nitrophenol [Bacillus licheniformis]; benzyloxycarbonyl-Ala 2-carboxyphenylthioester + H2O -> ? [Bacillus licheniformis]; benzyloxycarbonyl-Ala 2-carboxyphenylthioester + H2O -> benzyloxycarbonyl-Ala + 2-carboxyphenylthiol [Staphylococcus aureus]; benzyloxycarbonyl-Ala 3-carboxyphenylester + H2O -> benzyloxycarbonyl-Ala + 3-hydroxybenzoate [Bacillus licheniformis]; benzyloxycarbonyl-Ala 3-carboxyphenylester + H2O -> benzyloxycarbonyl-Ala + 3-carboxyphenol [Staphylococcus aureus]; benzyloxycarbonyl-Ala 4-carboxyphenylester + H2O -> benzyloxycarbonyl-Ala + 4-hydroxybenzoate [Bacillus licheniformis]; benzyloxycarbonyl-Ala 4-carboxyphenylester + H2O -> benzyloxycarbonyl-Ala + 4-carboxyphenol [Staphylococcus aureus]; benzyloxycarbonyl-Ala carboxyethylthioester + H2O -> ? [Bacillus licheniformis]; benzyloxycarbonyl-Ala carboxyethylthioester + H2O -> benzyloxycarbonyl-Ala + carboxyethylthiol [Staphylococcus aureus]; benzyloxycarbonyl-Ala carboxymethylthioester + H2O -> ? [Bacillus licheniformis]; benzyloxycarbonyl-Ala carboxymethylthioester + H2O -> benzyloxycarbonyl-Ala + carboxymethylthiol [Staphylococcus aureus]; benzyloxycarbonyl-Asp methyl ester + H2O -> benzyloxycarbonyl-Asp + methanol [Staphylococcus aureus, Bacillus licheniformis]; benzyloxycarbonyl-Glu methyl ester + H2O -> benzyloxycarbonyl-Glu + methanol [Staphylococcus aureus, Bacillus licheniformis]; benzyloxycarbonyl-Glu methylthioester + H2O -> benzyloxycarbonyl-Glu + methylthiol [Bacillus licheniformis]; benzyloxycarbonyl-Glu methylthioester + H2O -> benzyloxycarbonyl-L-Glu + methylthiol [Staphylococcus aureus]; enzyme also performs acyl-transfer reactions with substrate mimetics carboxymethyl acylthioester, carboxyethyl acylthioester, 2-carboxyphenyl acylthioester, 3-carboxyphenyl acylester, 4-carboxyphenyl acylester [Staphylococcus aureus, Bacillus licheniformis]; N-tert-butyloxycarbonyl-L-Glu-alpha-phenyl ester + H2O -> butyloxycarbonyl-L-Glu + phenol [Staphylococcus aureus]
KM: kinetics of the acyl transfer reactions with substrate mimetics [Staphylococcus aureus, Bacillus licheniformis]
Specific activity: hydrolysis activity of the enzyme with substrate mimetics [Staphylococcus aureus, Bacillus licheniformis]; 360 µmol/min/mg [Bacillus licheniformis]; 800 µmol/min/mg [Staphylococcus aureus]
Source tissue: commercial preparation [Staphylococcus aureus, Bacillus licheniformis]
pH optimum: 7.5 (assay at) [Bacillus licheniformis]; 7.8 (assay at) [Staphylococcus aureus]
Temperature optimum: 37 °C (assay at) [Staphylococcus aureus, Bacillus licheniformis]
Purification: further purification of commercial preparation [Bacillus licheniformis]
Names used: BL-GSE [Bacillus licheniformis]; Glu-specific endopeptidase [Bacillus licheniformis]; V8 protease [Staphylococcus aureus]

Gabdrakhmanova, L.A.; Balaban, N.P.; Sharipova, M.R.; Kostrov, S.V.; Akimkina, T.V.; Rudenskaya, G.N.; Leshchinskaya, I.B. Optimization of Bacillus intermedius glutamyl endopeptidase production by recombinant strain of Bacillus subtilis and localization of glutamyl endopeptidase in Bacillus subtilis cells (2002), Enzyme Microb. Technol., 31, 256-263.
Organisms: Bacillus intermedius
Natural substrates and products: Gelatin + H2O -> ?
Metals and ions: Ca2+ (stimulation of enzyme expression in recombinant Bacillus subtilis strain at 2 mM); Co2+ (strong stimulation, up to 400%, of enzyme expression in recombinant Bacillus subtilis strain at 5 mM); Mg2+ (stimulation of enzyme expression in recombinant Bacillus subtilis strain at 1 mM)
Inhibitors (-): Cu2+ (gradual inhibition of enzyme expression in recombinant Bacillus subtilis strain at 1-10 mM); Fe2+ (gradual inhibition of enzyme expression in recombinant Bacillus subtilis strain at 1-10 mM); Zn2+ (gradual inhibition of enzyme expression in recombinant Bacillus subtilis strain at 1-10 mM)
Localisation: membrane (bound)
Cloning: expression in Bacillus subtilis, optimization of culture medium composition for production of recombinant enzyme, recombinant enzyme is secreted to the medium from Bacillus subtilis cells, 2-5% of the enzyme remain bound to the cell wall

Srinivasulu, S.; Acharya, A.S. Product-conformation-driven ligation of peptides by V8 protease (2002), Protein Sci., 11, 1384-1392.
Organisms: Staphylococcus aureus
Substrates and products: human hemoglobin + H2O -> ? (slpicedon consisting of a flanking region FR1, the EALER sequence, and a flanking region FR2, splicing reaction at E30-R31, facilitated by organic co-solvent-induced secondary conformation of alpha17-40 within which the sequence EALER plays a major role); splicing activity and specificity of the enzyme with complementary segments of human hemoglobin fragment alpha17-40, constructed by engineering of the primary structure, structural implications, overview
KM: kinetics and thermodynamic stability
Source tissue: commercial preparation
Variants: mutations within the amino acid sequence alpha17-40 influence the organic co-solvent-induced conformation and concomittant resistance of E30-R31 peptide bond to cleavage occurs, alteration of the thermaldynamic stability of the splicedon, the flanking regions are involved in stabilization
pH optimum: 6 (assay at)
Temperature optimum: 4 °C (assay at)
Names used: V8 protease

Mil'gotina, E.I.; Voyushina, T.L.; Chestukhina, G.G. Glutamyl endopeptidases: structure, function, and practical application (2003), Russ. J. Bioorg. Chem., 29, 511-522.
Organisms: Bacillus licheniformis, Staphylococcus aureus, Staphylococcus aureus V8, Streptomyces griseus, Bacillus subtilis
Protein: enzyme possesses Cys at position 193 instead of highly conserved Gly, the most conserved residue of the trypsin enzyme family [Bacillus subtilis]
Reaction and mechanism: Preferential cleavage: Glu-/-, Asp-/- (catalytic tetrad of His213, Asp102, Ser195, and Trp214, computer modeling of S1 and S'1 sites of the enzyme's active site) [Staphylococcus aureus]; Preferential cleavage: Glu-/-, Asp-/- (catalytic triad of His, Asp, and Ser) [Bacillus subtilis]; Preferential cleavage: Glu-/-, Asp-/- (catalytic triad of His, Asp, and Ser, computer modeling of active site structure, S1-substrate binding site, and substrate binding mechanism) [Bacillus licheniformis]; Preferential cleavage: Glu-/-, Asp-/- (catalytic triad of His, Asp, and Ser, substrate binding mechanism and structure) [Streptomyces griseus]
Substrates and products: benzyloxycarbonyl-Ala 2-carboxyphenylthioester + H2O -> ? (enzyme also performs acyl-transfer reaction with substrate mimetics) [Staphylococcus aureus, Bacillus licheniformis, Staphylococcus aureus V8]; benzyloxycarbonyl-Ala 3-carboxyphenylester + H2O -> ? (enzyme also performs acyl-transfer reaction with substrate mimetics) [Staphylococcus aureus, Bacillus licheniformis, Staphylococcus aureus V8]; benzyloxycarbonyl-Ala 4-carboxyphenylester + H2O -> ? (enzyme also performs acyl-transfer reaction with substrate mimetics) [Staphylococcus aureus, Bacillus licheniformis]; benzyloxycarbonyl-Ala carboxyethylthioester + H2O -> ? (enzyme also performs acyl-transfer reaction with substrate mimetics) [Staphylococcus aureus, Bacillus licheniformis, Staphylococcus aureus V8]; benzyloxycarbonyl-Ala carboxymethylthioester + H2O -> ? (enzyme also performs acyl-transfer reaction with substrate mimetics) [Staphylococcus aureus, Bacillus licheniformis, Staphylococcus aureus V8]; benzyloxycarbonyl-Ala-Ala-Glu-methyl ester + leucine * HCl -> benzyloxycarbonyl-Ala-Ala-Glu-Leu + methanol (peptide synthesis) [Staphylococcus aureus]; benzyloxycarbonyl-Ala-Glu-methyl ester + leucine * HCl -> benzyloxycarbonyl-Ala-Glu-Leu + methanol (peptide synthesis) [Staphylococcus aureus]; benzyloxycarbonyl-Asp-methyl ester + Ala-Ala-D-hydroxyalanine -> benzyloxycarbonyl-Asp-Ala-Ala-D-hydroxyalanine + methanol (peptide synthesis, low activity at 25°C, but high activity at -15°C) [Bacillus licheniformis]; benzyloxycarbonyl-Asp-methyl ester + Ala-Ala-hydroxyproline -> benzyloxycarbonyl-Asp-Ala-Ala-hydroxyproline + methanol (peptide synthesis, lower activity at 25°C, but high activity at -15°C) [Bacillus licheniformis]; benzyloxycarbonyl-Asp-methyl ester + Ala-D-hydroxyalanine -> benzyloxycarbonyl-Asp-Ala-D-hydroxyalanine + methanol (peptide synthesis, very low activity at 25°C, but moderate activity at -15°C) [Bacillus licheniformis]; benzyloxycarbonyl-Asp-methyl ester + Ala-hydroxyaspartate -> benzyloxycarbonyl-Asp-Ala-hydroxyaspartate + methanol (peptide synthesis, low activity at 25°C, but high activity at -15°C) [Bacillus licheniformis]; benzyloxycarbonyl-Asp-methyl ester + Ala-hydroxyglutamate -> benzyloxycarbonyl-Asp-Ala-hydroxyglutamate + methanol (peptide synthesis, very low activity at 25°C, but high activity at -15°C) [Bacillus licheniformis]; benzyloxycarbonyl-Asp-methyl ester + Ala-hydroxyproline -> benzyloxycarbonyl-Asp-Ala-hydroxyproline + methanol (peptide synthesis, no activity at 25°C, only low activity at -15°C) [Bacillus licheniformis]; benzyloxycarbonyl-Asp-methyl ester + Asp-Gly -> benzyloxycarbonyl-Asp-Asp-Gly + methanol (peptide synthesis, no activity at 25°C, but moderate activity at -15°C) [Bacillus licheniformis]; benzyloxycarbonyl-Asp-methyl ester + aspartate -> benzyloxycarbonyl-Asp-Asp + methanol (peptide synthesis, no activity at 25°C, but high activity at -15°C) [Bacillus licheniformis]; benzyloxycarbonyl-Asp-methyl ester + Glu-Gly -> benzyloxycarbonyl-Asp-Glu-Gly + methanol (peptide synthesis, no activity at 25°C, but moderate activity at -15°C) [Bacillus licheniformis]; benzyloxycarbonyl-Asp-methyl ester + glutamate -> benzyloxycarbonyl-Asp-Glu + methanol (peptide synthesis, no activity at 25°C, but high activity at -15°C) [Bacillus licheniformis]; benzyloxycarbonyl-Glu-methyl ester + Ala-Ala-D-Ala -> benzyloxycarbonyl-Glu-Ala-Ala-D-Ala + methanol (peptide synthesis, low activity at 25°C, but high activity at -15°C) [Bacillus licheniformis]; benzyloxycarbonyl-Glu-methyl ester + Ala-Ala-Pro -> benzyloxycarbonyl-Glu-Ala-Ala-Pro + methanol (peptide synthesis, lower activity at 25°C, but high activity at -15°C) [Bacillus licheniformis]; benzyloxycarbonyl-Glu-methyl ester + Ala-Asp -> benzyloxycarbonyl-Glu-Ala-Asp + methanol (peptide synthesis, no activity at 25°C, but high activity at -15°C) [Bacillus licheniformis]; benzyloxycarbonyl-Glu-methyl ester + Ala-D-Ala -> benzyloxycarbonyl-Glu-Ala-D-Ala + methanol (peptide synthesis, no activity at 25°C, but moderate activity at -15°C) [Bacillus licheniformis]
Substrates and products: benzyloxycarbonyl-Glu-methyl ester + Ala-Glu -> benzyloxycarbonyl-Glu-Ala-Glu + methanol (peptide synthesis, no activity at 25°C, but high activity at -15°C) [Bacillus licheniformis]; benzyloxycarbonyl-Glu-methyl ester + Ala-Pro -> benzyloxycarbonyl-Glu-Ala-Pro + methanol (peptide synthesis, no activity at 25°C, only low activity at -15°C) [Bacillus licheniformis]; benzyloxycarbonyl-Glu-methyl ester + Asp-Gly -> benzyloxycarbonyl-Glu-Asp-Gly + methanol (peptide synthesis, no activity at 25°C, but moderate activity at -15°C) [Bacillus licheniformis]; benzyloxycarbonyl-Glu-methyl ester + Glu-Gly -> benzyloxycarbonyl-Glu-Glu-Gly + methanol (peptide synthesis, no activity at 25°C, but low activity at -15°C) [Bacillus licheniformis]; benzyloxycarbonyl-Glu-methyl ester + L-aspartate -> benzyloxycarbonyl-Glu-Asp + methanol (peptide synthesis, no activity at 25°C, but moderate activity at -15°C) [Bacillus licheniformis]; benzyloxycarbonyl-Glu-methyl ester + L-glutamate -> benzyloxycarbonyl-Glu-Glu + methanol (peptide synthesis, no activity at 25°C, but moderate activity at -15°C) [Bacillus licheniformis]; benzyloxycarbonyl-Glu-methyl ester + L-tryptophan -> benzyloxycarbonyl-Glu-Trp + methanol (peptide synthesis) [Staphylococcus aureus]; benzyloxycarbonyl-Glu-methyl ester + Leu-Gly -> benzyloxycarbonyl-Glu-Leu-Gly + methanol (peptide synthesis) [Staphylococcus aureus]; benzyloxycarbonyl-Glu-methyl ester + leucine -> benzyloxycarbonyl-Glu-Leu + methanol (peptide synthesis) [Staphylococcus aureus]; benzyloxycarbonyl-Glu-methyl ester + Phe-Gly -> benzyloxycarbonyl-Glu-Phe-Gly + methanol (peptide synthesis) [Staphylococcus aureus]; benzyloxycarbonyl-Pro-Leu-Gly-S-CH2-COOH + LAFARAEAFG -> benzyloxycarbonyl-PLGLAFARAEAFG + HS-CH2-COOH (acylation of peptide fragment by substrate mimetic; product: product formation 55%) [Staphylococcus aureus]; benzyloxycarbonyl-S-CH2-COOH + LAFARAEAF-hydroxyglycine -> benzyloxycarbonyl-LAFARAEAF-hydroxyglycine + HS-CH2-COOH (acylation of peptide fragment by substrate mimetic; product: product formation 99%) [Staphylococcus aureus]; beta-type parvalbumin + H2O -> peptide fragments (from the frog Rana catesbeiana; product: mass spectrometry for identification) [Staphylococcus aureus]; bovine hemoglobin + H2O -> peptide fragments (in presence of SDS; product: peptide mapping, 2 peptide fragments are Leu76-Pro-Gly-Ala-Leu-Ser-Glu82 and Lys94-Leu-His-Val-Asp-Pro-Glu100) [Staphylococcus aureus]; hemocyanin + H2O -> peptide fragments (hydrolysis of 2 isozymes of hemocyanin KLH1 and KLH2 from shellfish Megatura crenulata at Glu-Xaa and Asp-Xaa bonds) [Staphylococcus aureus]; no peptide synthesis activity with proline and D-leucine, active in semienzymatic synthesis of human growth hormone [Bacillus licheniformis]; substrate specificity is pH-dependent due to active site His213, peptide synthesizing substrate specificity, no peptide synthesizing activity with benzyloxycarbonyl-Asp-methyl ester [Staphylococcus aureus, Staphylococcus aureus V8]; tert-butyloxycarbonyl-Ala-Ala-Pro-Glu-4-nitroanilide + H2O -> tert-butyloxycarbonyl-Ala-Ala-Pro-Glu + 4-nitroaniline [Streptomyces griseus]
Metals and ions: enzyme is a metalloprotease [Bacillus subtilis]
Subunits: structural and functional organization, overview, enzyme shows 2 beta-barrels and a C-terminal alpha-helix when complexed with substrate Boc-Ala-Ala-Pro-Glu-4-nitroanilide [Streptomyces griseus]; structural and functional rganization, overview [Staphylococcus aureus, Bacillus subtilis, Bacillus licheniformis]
pH optimum: 7.3-8 [Bacillus licheniformis]; 9 [Streptomyces griseus]
Temperature optimum: peptide synthesis at -15°C [Bacillus licheniformis]
pI: 2 ionogenic groups [Staphylococcus aureus]
Crystal structure: enzyme is crystallized complexed with substrate Boc-Ala-Ala-Pro-Glu-4-nitroanilide, X-ray structure determination and analysis at 2.0 A resolution [Streptomyces griseus]